Berzins2022 - Crypthecodinium cohnii medium scale model (BioModels MODEL2112300001): Fatty acid biosynthesis
Organism: Crypthecodinium cohnii
16 reactions.

- ATP + Acetyl-CoA + HCO3- <=> ADP + Orthophosphate + Malonyl-CoA in the cytoplasm. Acetyl-CoA carboxylase (EC 6.4.1.2), no gene assigned. Included by getKEGGModelForOrganism (using HMMs)
- Malonyl-CoA + Acyl-carrier protein <=> CoA + Malonyl-[acyl-carrier protein] in the cytoplasm. Malonyl-CoA:[acyl-carrier-protein] S-malonyltransferase (EC 2.3.1.39, 2.3.1.85, 2.3.1.86, 2.3.1.-), no gene assigned. Included by getKEGGModelForOrganism (using HMMs)
- Malonyl-[acyl-carrier protein] + Acetyl-[acyl-carrier protein] <=> CO2 + Acyl-carrier protein + Acetoacetyl-[acp] in the cytoplasm. Acyl-[acyl-carrier-protein]:malonyl-[acyl-carrier-protein] C-acyltransferase (decarboxylating) (EC 2.3.1.41, 2.3.1.85, 2.3.1.86, 2.3.1.179), no gene assigned. Included by getKEGGModelForOrganism (using HMMs)
- Malonyl-[acyl-carrier protein] + Butyryl-[acp] <=> CO2 + Acyl-carrier protein + 3-Oxohexanoyl-[acp] in the cytoplasm. butyryl-[acyl-carrier protein]:malonyl-[acyl-carrier-protein] C-acyltransferase (decarboxylating) (EC 2.3.1.41, 2.3.1.85, 2.3.1.86, 2.3.1.179), no gene assigned. Included by getKEGGModelForOrganism (using HMMs)
- Malonyl-[acyl-carrier protein] + Hexanoyl-[acp] <=> CO2 + Acyl-carrier protein + 3-Oxooctanoyl-[acp] in the cytoplasm. hexanoyl-[acyl-carrier protein]:malonyl-[acyl-carrier-protein] C-acyltransferase (decarboxylating) (EC 2.3.1.41, 2.3.1.85, 2.3.1.86, 2.3.1.179), no gene assigned. Included by getKEGGModelForOrganism (using HMMs)
- Acetyl-CoA + Acyl-carrier protein <=> CoA + Acetyl-[acyl-carrier protein] in the cytoplasm. acetyl-CoA:[acyl-carrier-protein] S-acetyltransferase[m] (EC 2.3.1.38, 2.3.1.85, 2.3.1.86, 2.3.1.-), no gene assigned. Included by getKEGGModelForOrganism (using HMMs)
- NADP+ + (3R)-3-Hydroxyoctanoyl-[acyl-carrier protein] <=> NADPH + H+ + 3-Oxooctanoyl-[acp] in the cytoplasm. (3R)-3-hydroxyoctanoyl-[acyl-carrier-protein]:NADP+ oxidoreductase (EC 1.1.1.100, 1.1.1.-, 2.3.1.85, 2.3.1.86), no gene assigned. Included by getKEGGModelForOrganism (using HMMs)
- NADP+ + (R)-3-Hydroxyhexanoyl-[acp] <=> NADPH + H+ + 3-Oxohexanoyl-[acp] in the cytoplasm. (3R)-3-hydroxyhexanoyl-[acyl-carrier-protein]:NADP+ oxidoreductase (EC 1.1.1.100, 1.1.1.-, 2.3.1.85, 2.3.1.86), no gene assigned. Included by getKEGGModelForOrganism (using HMMs)
- NADP+ + (3R)-3-Hydroxybutanoyl-[acyl-carrier protein] <=> NADPH + H+ + Acetoacetyl-[acp] in the cytoplasm. (3R)-3-hydroxybutanoyl-[acyl-carrier protein]:NADP+ oxidoreductase (EC 1.1.1.100, 1.1.1.-, 2.3.1.85, 2.3.1.86), no gene assigned. Included by getKEGGModelForOrganism (using HMMs)
- ATP + CoA + Malonate <=> Diphosphate + AMP + Malonyl-CoA in the cytoplasm. malonate:CoA ligase (AMP-forming) (EC 6.2.1.-), no gene assigned. Included by getKEGGModelForOrganism (using HMMs)
- (3R)-3-Hydroxybutanoyl-[acyl-carrier protein] <=> H2O + But-2-enoyl-[acyl-carrier protein] in the cytoplasm. (3R)-3-hydroxybutanoyl-[acyl-carrier-protein] hydro-lyase (EC 2.3.1.85, 2.3.1.86, 2.3.1.-, 4.2.1.59), no gene assigned. Included by getKEGGModelForOrganism (using HMMs)
- NAD+ + Butyryl-[acp] <=> NADH + H+ + But-2-enoyl-[acyl-carrier protein] in the cytoplasm. butyryl-[acp]:NAD+ trans-2-oxidoreductase (EC 1.3.1.9, 2.3.1.-), no gene assigned. Included by getKEGGModelForOrganism (using HMMs)
- (3R)-3-Hydroxyoctanoyl-[acyl-carrier protein] <=> H2O + trans-Oct-2-enoyl-[acp] in the cytoplasm. (3R)-3-hydroxyoctanoyl-[acyl-carrier-protein] hydro-lyase (EC 2.3.1.85, 2.3.1.86, 2.3.1.-, 4.2.1.59), no gene assigned. Included by getKEGGModelForOrganism (using HMMs)
- NADP+ + Octanoyl-[acp] <=> NADPH + H+ + trans-Oct-2-enoyl-[acp] in the cytoplasm. octanoyl-[acp]:NADP+ trans-2-oxidoreductase[m] (EC 1.3.1.10, 1.3.1.39, 1.3.1.104, 1.3.1.-), no gene assigned. Included by getKEGGModelForOrganism (using HMMs)
- (R)-3-Hydroxyhexanoyl-[acp] <=> H2O + trans-Hex-2-enoyl-[acp] in the cytoplasm. (3R)-3-hydroxybutanoyl-[acyl-carrier-protein] hydro-lyase (EC 2.3.1.85, 2.3.1.86, 2.3.1.-, 4.2.1.59), no gene assigned. Included by getKEGGModelForOrganism (using HMMs)
- NADP+ + Hexanoyl-[acp] <=> NADPH + H+ + trans-Hex-2-enoyl-[acp] in the cytoplasm. hexanoyl-[acp]:NADP+ trans-2-oxidoreductase[m] (EC 1.3.1.10, 1.3.1.39, 1.3.1.104, 1.3.1.-), no gene assigned. Included by getKEGGModelForOrganism (using HMMs)